MNXR145623: Myo-inositol-hexakisphosphate 4-phosphohydrolase

Reaction: 1D-myo-inositol hexakisphosphate (MNXM1364235) + H2O (WATER) = Inositol 1,2,3,5,6-pentakisphosphate (MNXM733903) + phosphate (MNXM9)
Not balanced or not checked.
Compounds:
- 1D-myo-inositol hexakisphosphate (MNXM1364235; chebi:58130), C6H6O24P6, charge -12, SMILES O=P([O-])([O-])O[C@H]1[C@H](OP(=O)([O-])[O-])[C@@H](OP(=O)([O-])[O-])[C@H](OP(=O)([O-])[O-])[C@@H](OP(=O)([O-])[O-])[C@H]1OP(=O)([O-])[O-]
- H2O (WATER; mnx:WATER), H2O, charge 0, SMILES [H]O[H]
- Inositol 1,2,3,5,6-pentakisphosphate (MNXM733903; biggM:mi12356p)
- phosphate (MNXM9; chebi:43474), HO4P, charge -2, SMILES [H]OP(=O)([O-])[O-]
EC numbers: 3.1.3.26 (4-phytase); 3.1.3.62 (multiple inositol-polyphosphate phosphatase)

The same reaction in each source database:
- BiGG MIHKPP (Myo-inositol-hexakisphosphate 4-phosphohydrolase): 2 H+ + Phosphate + Inositol 1,2,3,5,6-pentakisphosphate = H2O H2O + Myo-Inositol hexakisphosphate
